Lipids as signaling molecules that regulate metabolism
Cellular Senescence and Extracellular Vesicles in the Pathogenesis and Treatment of Obesity—A Narrative Review. Yicong Liang, et al. Int J Mol Sci. 2024 Jul;25(14). PMC11276987, F10

Lipids as signaling molecules that regulate metabolism. Several signaling lipids, including fatty acids, fatty acid esters of hydroxy fatty acids (FAHFAs), diacylglycerol (DAG), and ceramides, regulate insulin sensitivity. (a) Saturated fatty acids (SFAs) activate Toll-like receptor 4 (TLR4), possibly via its co-receptor, myeloid differentiation protein 2 (MD2), which, through the adaptor proteins TIR domain-containing adaptor-inducing interferon-β (TRIF) and myeloid differentiation primary response protein MYD88, increases the activity of pro-inflammatory transcription factors. TRIF activation promotes the nuclear translocation of interferon regulatory factor 3 (IRF3) to increase the expression of cytokines. MYD88 activation increases phosphorylation of inhibitor of nuclear factor-κB (NF-κB) kinase (IKKβ), which further phosphorylates inhibitor of NF-κB (IκB), leading to nuclear translocation of NF-κB to increase pro-inflammatory cytokine expression. MYD88 also activates Jun N-terminal kinase (JNK) to increase the activity of transcription factor activator protein 1 (AP1), thereby altering the expression of cytokines. Proinflammatory cytokines, through their receptors, further activate these proinflammatory transcription factors to establish a positive feedback loop for sustained inflammation. SFA-activated TLR4 and cytokine production impair insulin signaling through IKKβ and JNK activation. SFA-mediated activation of endoplasmic reticulum (ER) stress, the SRC–JNK pathway, and the incorporation of SFAs into DAG and ceramides also impair insulin signaling by inhibiting phosphorylation of the insulin receptor, insulin receptor substrate 1 (IRS1) or AKT. Polyunsaturated fatty acids (PUFAs) exert anti-inflammatory effects by activating G-protein-coupled receptor 120 (GPR120), which recruits β-arrestin 2 and sequesters TAK1-binding protein 1 (TAB1) to inhibit the TAK1-mediated activation of JNK and IKKβ. PUFA, FAHFAs, and resolvins may exert anti-inflammatory effects by activating G-protein-coupled receptors (GPCRs) in antigen-presenting cells such as macrophages to inhibit cytokine production. (b) DAG and ceramide may induce insulin resistance. DAG accumulates ectopically in insulin-resistant muscle and liver. In muscle, DAG-activated protein kinase Cθ (PKCθ) promotes the phosphorylation of IRS1 on Ser1101 in mice, impairing IRS1 phosphorylation on tyrosine and attenuating insulin signaling. In the liver, DAG-activated PKCε promotes phosphorylation of IR on Thr1160 to suppress insulin signaling. Elevated DAG impairs glucose uptake via reduced insulin-responsive glucose transporter 4 (GLUT4) in muscle, and glucose output via GLUT2 from the liver is increased; these changes induce hyperglycemia. Ceramides contribute to hyperglycemia by activating protein phosphatase 2 A (PP2A), which dephosphorylates AKT, stimulating PKCλ and PKCζ, which prevent AKT membrane association, thereby inhibiting AKT activity. Reproduced from Yang et al. (2018) [108]

Automatic matches of the figure's words to Homo sapiens gene names (unchecked): TLR4, SRC, MYD88, IRS1, TAB1, IRF3
